glycogen biosynthesis (BRENDA pathway; reactions matched in BKMS-react)

1. UTP + alpha-D-glucose 1-phosphate = diphosphate + UDP-glucose
   enzyme: UDP-N-acetylglucosamine diphosphorylase (EC 2.7.7.23) [Homo sapiens UAP1; Mus musculus Uap1; Saccharomyces cerevisiae S288C QRI1; Escherichia coli K-12 glmU; Arabidopsis thaliana GLCNAC1PUT1, GLCNAC1PUT2; Bacillus subtilis subsp. subtilis str. 168 glmU]; glucose-1-phosphate thymidylyltransferase (EC 2.7.7.24) [Escherichia coli K-12 rfbA, rffH; Bacillus subtilis subsp. subtilis str. 168 rmlA]; nucleoside-triphosphate-aldose-1-phosphate nucleotidyltransferase (EC 2.7.7.28); glucose-1-phosphate cytidylyltransferase (EC 2.7.7.33) [Bacillus subtilis subsp. subtilis str. 168 yfnH]; glucuronate-1-phosphate uridylyltransferase (EC 2.7.7.44); UTP-monosaccharide-1-phosphate uridylyltransferase (EC 2.7.7.64) [Arabidopsis thaliana USP]; UDP-N-acetylgalactosamine diphosphorylase (EC 2.7.7.83) [Homo sapiens UAP1; Mus musculus Uap1; Arabidopsis thaliana GLCNAC1PUT1, GLCNAC1PUT2]; UTP-glucose-1-phosphate uridylyltransferase (EC 2.7.7.9) [Homo sapiens UGP2; Mus musculus Ugp2; Saccharomyces cerevisiae S288C UGP1, YHL012W; Escherichia coli K-12 galF, galU; Arabidopsis thaliana GLCNAC1PUT2, UGP1, UGP2, UGP3; Bacillus subtilis subsp. subtilis str. 168 gtaB, yngB, ytdA]
   note: UDP-sugar pyrophosphorylase; natural substrates
   ids: KEGG R00289,R08845; MetaCyc GLUC1PURIDYLTRANS-RXN; SABIO-RK 68,8973; BRENDA BR47905,BR48768,BS383404
2. alpha-D-glucose 1-phosphate = alpha-D-glucose 6-phosphate
   enzyme: phosphoglucosamine mutase (EC 5.4.2.10) [Escherichia coli K-12 glmM; Bacillus subtilis subsp. subtilis str. 168 glmM]; phosphoglucomutase (alpha-D-glucose-1,6-bisphosphate-dependent) (EC 5.4.2.2) [Homo sapiens PGM1, PGM2; Mus musculus Pgm1, Pgm2; Saccharomyces cerevisiae S288C PGM1, PGM2; Escherichia coli K-12 pgm; Arabidopsis thaliana At1g23190, At1g70730, PGMP; Bacillus subtilis subsp. subtilis str. 168 pgcA]; phosphoacetylglucosamine mutase (EC 5.4.2.3) [Homo sapiens PGM3; Mus musculus Pgm3; Saccharomyces cerevisiae S288C PCM1; Arabidopsis thaliana DRT101]; phosphoglucomutase (glucose-cofactor) (EC 5.4.2.5); beta-Phosphoglucomutase (EC 5.4.2.6) [Escherichia coli K-12 ycjU; Bacillus subtilis subsp. subtilis str. 168 yvdM]; phosphomannomutase (EC 5.4.2.8) [Homo sapiens PMM1, PMM2; Mus musculus Pmm1, Pmm2; Saccharomyces cerevisiae S288C SEC53; Escherichia coli K-12 manB; Arabidopsis thaliana PMM]
   note: natural substrates
   ids: KEGG R00959; SABIO-RK 11,9261; BRENDA BS1161
3. maltodextrin + maltodextrin = maltooligosaccharides
   enzyme: 1,4-alpha-glucan branching enzyme (EC 2.4.1.18) [Homo sapiens GBE1; Mus musculus Gbe1; Saccharomyces cerevisiae S288C GLC3; Escherichia coli K-12 glgB; Arabidopsis thaliana SBE2.1, SBE2.2, SBE3; Bacillus subtilis subsp. subtilis str. 168 glgB]; 4-alpha-glucanotransferase (EC 2.4.1.25) [Homo sapiens AGL; Saccharomyces cerevisiae S288C GDB1; Escherichia coli K-12 malQ; Arabidopsis thaliana DPE1, DPE2]; alpha-amylase (EC 3.2.1.1) [Homo sapiens AMY1A, AMY1B, AMY1C, AMY2B, AMY2A; Mus musculus Amy2a5, Amy1; Escherichia coli K-12 malS, amyA; Arabidopsis thaliana AMY1, AMY2, AMY3; Bacillus subtilis subsp. subtilis str. 168 amyE]; glucan 1,4-alpha-maltotriohydrolase (EC 3.2.1.116); glucan 1,4-alpha-maltohydrolase (EC 3.2.1.133); neopullulanase (EC 3.2.1.135); pullulanase (EC 3.2.1.41) [Bacillus subtilis subsp. subtilis str. 168 amyX]; cyclomaltodextrinase (EC 3.2.1.54); isoamylase (EC 3.2.1.68) [Arabidopsis thaliana ISA1, ISA3]
   note: Transfers a segment of a 1,4-α-D-glucan chain to a primary hydroxyl group in a similar glucan chain, forming a 1,6 branch point.  Converts amylose into amylopectin. The Common name requires a qualification depending on the product, glycogen or amylopectin, e.g. glycogen branching enzyme, amylopectin branching enzyme. The latter has frequently been termed Q-enzyme.; Hydrolysis of (1->6)-α-D-glucosidic branch linkages in glycogen, amylopectin and their β-limit dextrins. Also readily hydrolyses amylopectin. Differs from EC 3.2.1.41 (pullulanase) and EC 3.2.1.142 (limit dextrinase) by its inability to hydrolyse pullulan, and by limited action on α-limit dextrins. Maltose is the smallest sugar it can release from an α-(1->6)-linkage.; natural substrates, polymer
   ids: KEGG R02110,R06186,R06209; MetaCyc GLYCOGEN-BRANCH-RXN,RXN-4301,RXN-7710; BRENDA BS322548,BS361119,BS371171,BS373329,BS380763
4. UDP-alpha-D-glucose + [(1->4)-alpha-D-glucosyl]n = UDP + [(1->4)-alpha-D-glucosyl]n+1
   enzyme: glycogen(starch) synthase (EC 2.4.1.11) [Homo sapiens GYS1, GYS2; Mus musculus Gys1, Gys2; Saccharomyces cerevisiae S288C GSY1, GSY2]; starch synthase (glycosyl-transferring) (EC 2.4.1.21) [Escherichia coli K-12 glgA; Arabidopsis thaliana SS1, SS2, SS3, SS4; Bacillus subtilis subsp. subtilis str. 168 glgA]; NDP-glucose-starch glucosyltransferase (EC 2.4.1.242) [Arabidopsis thaliana GBSS1]
   note: GYS [KO:K00693] requires glycogenin [KO:K00750] for priming.; natural substrates
   ids: KEGG R00292,R06051; BRENDA BR44139,BS321969,BS410567
5. UDP-alpha-D-glucose + glycogenin = UDP + alpha-D-glucosylglycogenin
   enzyme: glycogenin glucosyltransferase (EC 2.4.1.186) [Homo sapiens GYG2, GYG1; Mus musculus Gyg1; Saccharomyces cerevisiae S288C GLG1, GLG2]
   note: Glycogenin is the enzyme itself.; natural substrates
   ids: KEGG R03681; BRENDA BR47521
Gene names in square brackets are Swiss-Prot proteins with that EC number.